Reaction: H2O + Benzyloxycarbonyl-Phe-Phe-Ala <-> Phe-Ala + Benzyloxycarbonyl-Phe (SABIO-RK)
MetaNetX Reaction: MNXR132413

Bacillus thermoproteolyticus: thermolysin (EC 3.4.24.27), npr (P00800). Source: Thermolysin: kinetic study with oligopeptides (PMID 4993757).
  - Benzyloxycarbonyl-Phe-Phe-Ala + H2O => Phe-Ala + Benzyloxycarbonyl-Phe; rate law Michaelis-Menten; pH 7, 40 °C; Km(Benzyloxycarbonyl-Phe-Phe-Ala) 0.00045 M, kcat 162 s^-1, kcat/Km(Benzyloxycarbonyl-Phe-Phe-Ala) 3.6e+05 M^-1 s^-1, concentration(Benzyloxycarbonyl-Phe-Phe-Ala) 0.0008 M, concentration(unknown compound) 0.0004 mg/ml